alpha-D-Gal-(1->4)-beta-D-GlcA-(1->3)-2-O-Ac-alpha-D-Gal-(1->3)-alpha-L-Fuc-(1->4)-3-O-Ac-alpha-L-Fuc-(1->3)-alpha-D-Glc-PP-Und (cpd47276) in ModelSEED biochemistry

formula C95H151O38P2, charge -3, mass 1963.162; SMILES CC(=O)O[C@H]1[C@@H](O[C@H]2[C@H](O)[C@H](O[C@H]3[C@@H](OC(C)=O)[C@H](O)[C@H](O[C@@H]4[C@@H](O)[C@@H](OP(=O)([O-])OP(=O)([O-])OC/C=C(/C)CC/C=C(/C)CC/C=C(/C)CC/C=C(/C)CC/C=C(/C)CC/C=C(/C)CC/C=C(/C)CC/C=C(/C)CC/C=C(\C)CC/C=C(\C)CCC=C(C)C)O[C@H](CO)[C@H]4O)O[C@H]3C)O[C@@H](C)[C@H]2O)O[C@H](CO)[C@H](O)[C@@H]1O[C@@H]1O[C@H](C(=O)[O-])[C@@H](O[C@H]2O[C@H](CO)[C@H](O)[C@H](O)[C@H]2O)[C@H](O)[C@H]1O; InChIKey AZQVUDOFRGKALV-AYCPJUHASA-K

Synonyms: alpha-D-galactosyl-(1->4)-beta-D-glucoronosyl-(1->3)-2-O-acetyl-alpha-D-galactosyl-(1->3)-alpha-L-fucosyl-(1->4)-3-O-acetyl-alpha-L-fucosyl-(1->3)-alpha-D-glucosyldiphospho-ditrans,octacis-undecaprenol

MetaCyc CPD-24197

Formed in:
- UDP-D-galactopyranose + beta-D-GlcA-(1->3)-2-O-Ac-alpha-D-Gal-(1->3)-alpha-L-Fuc-(1->4)-3-O-Ac-alpha-L-Fuc-(1->3)-alpha-D-Glc-PP-Und <=> UDP + H+ + alpha-D-Gal-(1->4)-beta-D-GlcA-(1->3)-2-O-Ac-alpha-D-Gal-(1->3)-alpha-L-Fuc-(1->4)-3-O-Ac-alpha-L-Fuc-(1->3)-alpha-D-Glc-PP-Und (rxn58747)
Consumed in:
- Phosphoenolpyruvate + alpha-D-Gal-(1->4)-beta-D-GlcA-(1->3)-2-O-Ac-alpha-D-Gal-(1->3)-alpha-L-Fuc-(1->4)-3-O-Ac-alpha-L-Fuc-(1->3)-alpha-D-Glc-PP-Und => Phosphate + 4,6-pyr-alpha-D-Gal-(1->4)-beta-D-GlcA-(1->3)-2-O-Ac-alpha-D-Gal-(1->3)-alpha-L-Fuc-(1->4)-3-O-Ac-alpha-L-Fuc-(1->3)-alpha-D-Glc-PP-Und (rxn57025)